PHB2
Type: protein
Organism: Homo sapiens
Identifier: Q99623
Protein name: Prohibitin-2

Targets:
- PHB2 down-regulates MEF2A by binding. PMID 15173318
- PHB2 down-regulates MYOD1 by binding. PMID 15173318